Vapar_5644 regulon
Verminephrobacter eiseniae EF01-2, RegPrecise 3

Regulator family: GntR/MocR
Regulator locus tag: Veis_1588
Regulog: Vapar_5644 - Comamonadaceae
Regulator type: Transcription factor
Size: 2 genes in 1 operons
Method: comparative genomics reconstruction; positions are relative to the first gene's start codon

Regulated operons:
Operon PF07681-PF02627
  Site: GCTTGTCATGGT-(12)-TCTTGCCCCTTA-(4)-AAACTGCCAGAT at -143 (score 10.4)
  PF07681 (Veis_1595): hypothetical protein
  PF02627 (Veis_1594): Carboxymuconolactone decarboxylase
